Fras1 (MGI:MGI:2385368)
Organism: Mus musculus
Type: Gene Ontology causal activity model

Annotated activities:
- Fras1 acts causally upstream of or within embryonic limb morphogenesis [PMID 23469164]
- Fras1 acts causally upstream of or within skin development [PMID 17596926]
- Fras1 acts causally upstream of or within roof of mouth development [PMID 23469164]
- Fras1 acts causally upstream of or within protein transport [PMID 17596926]
- Fras1 acts causally upstream of or within morphogenesis of an epithelium [PMID 15838507]
- Fras1 acts causally upstream of or within metanephros morphogenesis [PMID 23469164]
- Fras1 has protein binding; input Grip1 [PMID 14730302]
- Fras1 has protein binding; input Grip2 [PMID 14730302]
Other statements:
- Fras1 (located in basement membrane (part of head of caudate nucleus)) [PMID 18757743]
- Fras1 (located in basement membrane) [PMID 15345741]